Pathway figure: Figure illustrates the role of CXCL12-CXCR4 signaling in the tumor microenvironment, promoting tumor growth, metastasis, angiogenesis, and inflammation
Paper: CXCR4-targeted therapy in lung cancer: plerixafor as a promising antimetastatic agent. Prasanna Srinivasan Ramalingam, et al. Front Pharmacol. 2025 Nov 26;16(NA). PMC12689919, F3
Text mining of the figure suggests these Homo sapiens genes: CXCL12, CXCR4, CCR6, CCL20, CXCL8

Caption: The figure illustrates the role of CXCL12-CXCR4 signaling in the tumor microenvironment, promoting tumor growth, metastasis, angiogenesis, and inflammation. CXCL12 secreted in the tumor microenvironment attracts immune cells and activates CXCR4 on tumor cells, enhancing their proliferation and invasion. CXCL8 and CCR6-CCL20 interactions further contribute to tumor progression by stimulating angiogenesis and inflammation. The interconnected signaling pathways create a supportive niche for tumor survival, emphasizing the significance of CXCR4 as a therapeutic target in cancer treatment
